Candidate Homo sapiens genes, from OCR of the figure and alias matching: FAM107A, ESPN, GAL, PVALB

Caption: Network analysis using the Ingenuity Pathway Analysis (IPA) software was conducted using selected genes that were differentially expressed and their close relationships. IPA results show two core networks consisted of Spp1-(red line) and Rgs4-associated interactions (blue line). Genes that were differentially expressed are indicated in pink, and predicted interacting genes (not contained in the microarray data) are indicated in white. Axon guidance signaling pathway-related genes are outlined in magenta. Molecular interactions between connected genes represent direct (solid line) or indirect (dotted line) functional relationships based on the IPA database. Green indicates negative fold changes, while red denotes positive fold changes, according to color intensity.
Paper: Patterns of Gene Expression Associated with Pten Deficiency in the Developing Inner Ear. Hyung Jin Kim, et al. PLoS One. 2014;9(6):e97544. PMC4043736, F3
Pathway figure: Patterns of Gene Expression Associated with Pten Deficiency in the Developing Inner Ear
